Reaction: H2O + Azocasein <-> 2 Peptide (SABIO-RK)
MetaNetX Reaction: MNXR172361

Mus musculus: meprin A (EC 3.4.24.18), Mep1a (P28825). Source: Mapping the active site of meprin-A with peptide substrates and inhibitors (PMID 1883833).
  H2O + Azocasein => Peptide; tissue proximal tubule; inhibited by L-Lysine hydroxamate; IC50(L-Lysine hydroxamate) 0.00061 M
  Azocasein + H2O => Peptide; tissue proximal tubule; inhibited by Aspartyl-beta-hydroxamate; IC50(Aspartyl-beta-hydroxamate) 0.00426 M